GTF2F2 (general transcription factor IIF, polypeptide 2, 30kDa)
Signalling relations curated in SPIKE. Organism: Homo sapiens.

- Member of: TFIIF (complex)
- Upstream: ATM regulates (effect not stated) GTF2F2 by phosphorylation [Matsuoka 2007, PMID 17525332]
- Upstream: ATR regulates (effect not stated) GTF2F2 by phosphorylation. Stokes et al (Comb Lab) [Stokes 2007, PMID 18077418]
- Interacts with: TBP (IP) [PMID 16713569]; MSX2 (IP) [PMID 16189514]; HTATSF1 (IP) [PMID 16189514]; CREB1 (IP) [PMID 16189514]; GTF2B [PMID 16878124]; ATF4 (IP) [PMID 16189514]; AR (IP) [PMID 9238003, 16713569]; FOS (IP) [PMID 16189514]; GTF2F1 (IP) [PMID 16189514]; ARNT [PMID 8794892]